granzyme M
KEGG ortholog K08649
Symbol: GZMM
EC: 3.4.21.-

Functional classification
- KEGG Orthology (KO) > Brite Hierarchies > Protein families: metabolism > Peptidases and inhibitors
- Peptidases and inhibitors > Serine peptidases > Family S1: chymotrypsin family

Genes in model organisms
- Homo sapiens (human): GZMM
- Mus musculus (house mouse): Gzmm
- Rattus norvegicus (rat): Gzmm

References
- van Domselaar R et al. Granzyme M targets host cell hnRNP K that is essential for human cytomegalovirus replication. Cell Death Differ 20:419-29 (2013) doi:10.1038/cdd.2012.132
